MNXR140170: reaction in the MetaNetX namespace

Reaction: (2Z,4E)-2-hydroxyhexa-2,4-dienedioate (MNXM1371231) + 2 H(+) (MNXM1) + chloride (MNXM735978) = 5-chlorocarbonyl-2-hydroxy-penta-2,4-dienate (MNXM726120) + H2O (WATER)
Mass and charge balanced.

The same reaction in each source database:
- MetaCyc RXN-10420: 5-chlorocarbonyl-2-hydroxy-penta-2,4-dienate + H2O => (2Z,4E)-2-hydroxyhexa-2,4-dienedioate + 2 H+ + chloride
